ATP6V1D
Organism: Homo sapiens
Identifier: Q9Y5K8
Protein name: V-type proton ATPase subunit D

Regulation collected from pathway and interaction resources:
1. Binding partners, no direction known: ATP6V1F [HINT, HuRI, IntAct; PMID 33065002, 33961781, 35271311, 35672408, 35994636, 32296183]; BBLN [HINT, HuRI, IntAct; PMID 33961781, 35271311, 32296183]; TOMM34 [HPRD, Lit-BM-17; PMID 11913976]; VPS52 [HuRI, IntAct; PMID 25416956, 32296183]

Intercellular roles and location: intracellular, receptor